EC 1.13.12.13: Oplophorus-luciferin 2-monooxygenase (BRENDA) (part 2 of 2)
Reaction: Oplophorus luciferin + O2 = oxidized Oplophorus luciferin + CO2 + hnu

Names used:
- 19kOLase; Oplophorus gracilirostris [Inouye 2013b]
- CXXC-Oluc; Oplophorus sp. [Baba 2019]
- imidazopyrazinone-type luciferase; Oplophorus gracilirostris [Inouye 2008]
- KAZ (catalytic enzyme subunit); Oplophorus gracilirostris [Inouye 2014a, Inouye 2014b, Tomabechi 2016]
- luciferase; Oplophorus gracilirostris [Inouye 2013b]
- nanoKAZ (mutated catalytic component of Oplophorus luciferase); Oplophorus gracilirostris [Inouye 2013a]
- NanoLuc; Oplophorus gracilirostris [Hall 2012, Gibbons 2018]
- Oluc-19; Oplophorus gracilirostris [Hall 2012]
- Oplophorus luciferase; Oplophorus gracilirostris, Oplophorus sp. [Inouye 2008, Inouye 2013a, Inouye 2014a, Inouye 2014b, Tomabechi 2016, Baba 2019]

References:
[Inouye 2008] Inouye, S.; Sahara, Y. Soluble protein expression in E. coli cells using IgG-binding domain of protein A as a solubilizing partner in the cold induced system (2008), Biochem. Biophys. Res. Commun., 376, 448-453.
[Inouye 2013a] Inouye, S.; Sato, J.; Sahara-Miura, Y.; Yoshida, S.; Kurakata, H.; Hosoya, T. C6-Deoxy coelenterazine analogues as an efficient substrate for glow luminescence reaction of nanoKAZ: the mutated catalytic 19 kDa component of Oplophorus luciferase (2013), Biochem. Biophys. Res. Commun., 437, 23-28.
[Hall 2012] Hall, M.P.; Unch, J.; Binkowski, B.F.; Valley, M.P.; Butler, B.L.; Wood, M.G.; Otto, P.; Zimmerman, K.; Vidugiris, G.; Machleidt, T.; Robers, M.B.; Benink, H.A.; Eggers, C.T.; Slater, M.R.; Meisenheimer, P.L.; Klaubert, D.H.; Fan, F.; Encell, L.P.; Wood, K.V. Engineered luciferase reporter from a deep sea shrimp utilizing a novel imidazopyrazinone substrate (2012), Chem. Biol., 7, 1848-1857.
[Inouye 2013b] Inouye, S.; Sahara-Miura, Y.; Sato, J.; Iimori, R.; Yoshida, S.; Hosoya, T. Expression, purification and luminescence properties of coelenterazine-utilizing luciferases from Renilla, Oplophorus and Gaussia: comparison of substrate specificity for C2-modified coelenterazines (2013), Protein Expr. Purif., 88, 150-156.
[Inouye 2014a] Inouye, S.; Sato, J.; Sahara-Miura, Y.; Yoshida, S.; Hosoya, T. Luminescence enhancement of the catalytic 19 kDa protein (KAZ) of Oplophorus luciferase by three amino acid substitutions (2014), Biochem. Biophys. Res. Commun., 445, 157-162 .
[Inouye 2014b] Inouye, S.; Sato, J.; Sahara-Miura, Y.; Hosoya, T.; Suzuki, T. Unconventional secretion of the mutated 19 kDa protein of Oplophorus luciferase (nanoKAZ) in mammalian cells (2014), Biochem. Biophys. Res. Commun., 450, 1313-1319 .
[Tomabechi 2016] Tomabechi, Y.; Hosoya, T.; Ehara, H.; Sekine, S.; Shirouzu, M.; Inouye, S. Crystal structure of nanoKAZ The mutated 19kDa component of Oplophorus luciferase catalyzing the bioluminescent reaction with coelenterazine (2016), Biochem. Biophys. Res. Commun., 470, 88-93 .
[Baba 2019] Baba, Y.; Yamamoto, K.; Yoshida, W. Multicolor bioluminescence resonance energy transfer assay for quantification of global DNA methylation (2019), Anal. Bioanal. Chem., 411, 4765-4773 .
[Gibbons 2018] Gibbons, A.E.; Luker, K.E.; Luker, G.D. Dual reporter bioluminescence imaging with nanoLuc and firefly luciferase (2018), Methods Mol. Biol., 1790, 41-50 .